# Long-chain aldehyde <=> Primary alcohol
KEGG reaction R13458

## Equation
Long-chain aldehyde <=> Primary alcohol

## Compounds
  Primary alcohol (C00226, CH3OR)
  Long-chain aldehyde (C00609, C3H5OR)

## Substrate-product pairs
  Palmitoyl-CoA / Hexadecanal (RC00184)

## Pathways
  Cutin, suberine and wax biosynthesis (map00073)
  Biosynthesis of secondary metabolites (map01110)

## Comment
  fatty aldehyde reductase
  enzyme not yet characterized
